Sesquiterpenoid and triterpenoid biosynthesis in Streptomyces coelicolor A3(2)
Subsystem of Sco-GEM, a genome-scale metabolic model of Streptomyces coelicolor A3(2). It holds 11 reactions and 4 genes.
The model file names no subsystems; reactions are grouped by the subsystem or pathway that their identifiers have in BiGG, VMH, KEGG or MetaCyc, so a group may be only a fragment of its pathway.

1. (2E,6E)-farnesyl-diphosphate diphosphate-lyase [(E)-beta-farnesene-forming] (DIFRNLY), EC 4.2.3.47
   Farnesyl diphosphate => beta-Farnesene + Diphosphate  (cytoplasm)
   Genes: SCO5223
   KEGG R08695; MetaNetX MNXR112211

2. (2E,6E)-farnesyl-diphosphate diphosphate-lyase [(+)-epi-isozizaene-forming] (EPIZSYN), EC 4.2.3.37
   Farnesyl diphosphate <=> (+)-epi-Isozizaene + Diphosphate  (cytoplasm)
   Genes: SCO5222
   KEGG R07830; MetaNetX MNXR111415

3. (+)-epi-isozizaene,NADPH:oxygen oxidoreductase (5R-hydroxylating) (ALBFLOLR), EC 1.14.13.106
   (+)-epi-Isozizaene + H+ + NADPH + O2 <=> (5R)-Albaflavenol + H2O + NADP+  (cytoplasm)
   Genes: SCO5223
   KEGG R08853; MetaNetX MNXR112346

4. (5R)-albaflavenol,NADPH:oxygen 5-oxidoreductase (ALBFLONR), EC 1.14.13.106
   (5R)-Albaflavenol + H+ + NADPH + O2 <=> Albaflavenone + 2 H2O + NADP+  (cytoplasm)
   Genes: SCO5223
   KEGG R08854; MetaNetX MNXR112347

5. (5S)-albaflavenol,NADPH:oxygen 5-oxidoreductase (ALBFLONS), EC 1.14.13.106
   (5S)-Albaflavenol + H+ + NADPH + O2 <=> Albaflavenone + 2 H2O + NADP+  (cytoplasm)
   Genes: SCO5223
   KEGG R08852; MetaNetX MNXR112345

6. (+)-epi-isozizaene,NADPH:oxygen oxidoreductase (5S-hydroxylating) (ALBFLOLS), EC 1.14.13.106
   (+)-epi-Isozizaene + H+ + NADPH + O2 <=> (5S)-Albaflavenol + H2O + NADP+  (cytoplasm)
   Genes: SCO5223
   KEGG R08851; MetaNetX MNXR112344

7. 2-trans,6-trans-farnesyl-diphosphate diphosphate-lyase [(-)-Germacrene D-forming] (GRMCRDS), EC 4.2.3.75
   Farnesyl diphosphate => (-)-Germacrene D + Diphosphate  (cytoplasm)
   Genes: SCO6073
   KEGG R07648; MetaNetX MNXR111247

8. 2-trans,6-trans-farnesyl-diphosphate diphosphate-lyase [(1E,4S,5E,7R)-germacra-1(10),5-dien-11-ol-forming] (GRMCROS), EC 4.2.3.22
   Farnesyl diphosphate + H2O => (1E,4S,5E,7R)-Germacra-1(10),5-dien-11-ol + Diphosphate  (cytoplasm)
   Genes: SCO6073
   KEGG R07647; MetaNetX MNXR111246

9. germacradienol geosmin-lyase (acetone forming) (GSMNSYN), EC 4.1.99.16
   (1E,4S,5E,7R)-Germacra-1(10),5-dien-11-ol + H2O <=> Acetone + Geosmin  (cytoplasm)
   Genes: SCO6073
   KEGG R09487; MetaNetX MNXR112909

10. squalene mutase (cyclizing) (SQLCYC1), EC 5.4.99.17
   Squalene <=> Diploptene  (cytoplasm)
   Genes: SCO6764
   KEGG R07322; MetaNetX MNXR104526

11. squalene mutase (cyclizing) (SQLCYC2), EC 4.2.1.129
   H2O + Squalene <=> Diplopterol  (cytoplasm)
   Genes: SCO6764
   KEGG R07323; MetaNetX MNXR104527

Genes: SCO5223, SCO5222, SCO6073, SCO6764